Tafenoquine - effect of drug on gene transcription

Organism: Plasmodium falciparum 3D7
Source: Malaria Parasite Metabolic Pathways (MPMP)

Category: Drug > Mode of action

Roles in the map and the genes that fill them:
- PF3D7_1477400: Plasmodium exported protein (PHIST), unknown function
- PF3D7_1135000: PQ-loop repeat-containing protein
- PF3D7_0715500: ATP synthase subunit epsilon, mitochondrial, putative
- PF3D7_1102400: phosphopantothenate-cysteine ligase, putative
- PF3D7_1034700: ADP-ribosylation factor, putative
- PF3D7_1138100: ubiquitin-related modifier 1, putative
- PF3D7_1015700: tubulin binding cofactor c, putative
- PF3D7_1458400: aminodeoxychorismate lyase
- PF3D7_1438100: secretory complex protein 62
- PF3D7_1022900: COX13 CDGSH iron-sulfur domain-containing protein, putative
- PF3D7_1135900: 3-oxo-5-alpha-steroid 4-dehydrogenase, putative
- PF3D7_0927000: Hsp90 co-chaperone p23
- PF3D7_1474100: ribosomal protein L20, mitochondrial, putative
- PF3D7_1468500: derlin-1
- PF3D7_1010600
- PF3D7_1253500: Plasmodium exported protein, unknown function
- PF3D7_1459300: OPA3-like protein, putative
- PF3D7_0211000: ncRNA
- PF3D7_0102300
- PF3D7_1014700: prohibitin 2, putative
- PF3D7_0818400: rRNA-processing protein fcf1, putative
- PF3D7_1001300
- PF3D7_0413800
- PF3D7_0422000: steroid dehydrogenase, putative
- PF3D7_1301500: Plasmodium exported protein (PHISTa), unknown function
- PF3D7_0221200: Plasmodium exported protein (hyp15), unknown function
- PF3D7_0823800: DnaJ protein, putative
- PF3D7_0607500
- PF3D7_0416600: prohibitin-like protein phbl, putative
- PF3D7_1253200: hypothetical protein
- PF3D7_1440800: major facilitator superfamily domain-containing protein, MFS6
- PF3D7_0931800: proteasome subunit beta type-6, putative
- PF3D7_1463300: DNA polymerase alpha subunit B, putative
- PF3D7_1346200: nuclear import protein MOG1, putative
- PF3D7_1427500: DNA mismatch repair protein MSH2, putative
- PF3D7_0302700: CDGSH iron-sulfur domain-containing protein, putative
- PF3D7_1302300: Plasmodium exported protein, unknown function
- PF3D7_1139000
- PF3D7_1139400
- PF3D7_0901700: Plasmodium exported protein (hyp5), unknown function
- PF3D7_1111000: RNA cytosine c(5)-methyltransferase nsun2
- PF3D7_1363200: bifunctional polynucleotide phosphatase/kinase
- PF3D7_1304000: condensin complex subunit 2, putative, caph
- PF3D7_1446200: M17 leucyl aminopeptidase
- PF3D7_0819100: BRIX domain, putative
- PF3D7_1439700: leucine carboxyl methyltransferase, putative
- PF3D7_1223700: vacuolar iron transporter. VIT
- PF3D7_1472100: protein transport protein YIP1, putative
- PF3D7_0205500: DNA-directed RNA polymerase II 16 kDa subunit, putative
- PF3D7_0604200
- PF3D7_1466700: 60s ribosome subunit biogenesis protein nip7, putative
- PF3D7_1215300
- PF3D7_0908700: tRNA pseudouridine synthase, putative
- PF3D7_1147700: ATP synthase subunit delta, mitochondrial, putative
- PF3D7_1148900
- PF3D7_1357700
- PF3D7_0615700: tho complex subunit 4, putative
- PF3D7_0114700: rifin PIR protein
- PF3D7_0101700: erythrocyte membrane protein 1 (PfEMP1), exon 2, pseudogene
- PF3D7_0214600: serine/threonine protein kinase stk2, putative
- PF3D7_0402700
- PF3D7_1335900: sporozoite surface protein 2 thrombospondin-related anonymous protein
- PF3D7_1300800
- PF3D7_0605600: nucleoside diphosphate kinase, putative
- PF3D7_0632600
- PF3D7_1442600: sporozoite-specific transmembrane protein S6 TRAP-like protein
- PF3D7_1040900: PIR protein rifin
- PF3D7_1101900
- PF3D7_1253800: Plasmodium exported protein (PHISTa), unknown function
- PF3D7_0806300
- PF3D7_1035900: merozoites-associated armadillo repeats protein
- PF3D7_0311400
- PF3D7_0903800: LCCL domain-containing protein
- PF3D7_0922900: 3-oxoacyl-[acyl-carrier-protein] reductase
- PF3D7_0713000: rifin PIR protein
- PF3D7_0425600
- PF3D7_0318800: triosephosphate isomerase, putative
- PF3D7_0729900
- PF3D7_1014200: male gamete fusion factor HAP2, putative
- PF3D7_1404300: secreted ookinete adhesive protein, putative
- PF3D7_1008600: zinc finger (ccch type) protein, putative
- PF3D7_0823500: inner membrane complex protein 1i
- PF3D7_1475500: LCCL domain-containing protein
- PF3D7_0200400: stevor PIR protein
- PF3D7_1254300: PIR protein stevor
- PF3D7_1023100: dynein heavy chain, putative
- PF3D7_1400100
- PF3D7_1121400: WD repeat-containing protein, putative
- PF3D7_1355400
- PF3D7_1478200
- PF3D7_0500500: PIR protein rifin
- PF3D7_0408700: perforin-like protein 1
- PF3D7_1418100: liver specific protein 1, putative
- PF3D7_1400500: rifin PIR protein
- PF3D7_1041300: erythrocyte membrane protein 1, PfEMP1
- PF3D7_1140000: carbonic anhydrase
- PF3D7_0823400: alpha/beta hydrolase, putative
- PF3D7_0305800: P-loop containing nucleoside triphosphate hydrolase, putative
- PF3D7_1372900
- PF3D7_0221900
- PF3D7_0700700
- PF3D7_1455600: ferlin, putative
- PF3D7_0900800
- PF3D7_0628100: hect domain-containing protein 1, putative
- PF3D7_0712400
- PF3D7_0200800
- PF3D7_1026400
- PF3D7_1400800
- PF3D7_0221000
- PF3D7_0424400: surface-associated interspersed protein 4.2 (SURFIN 4.2)
- PF3D7_0320400
- PF3D7_0712800: erythrocyte membrane protein 1, PfEMP1
- PF3D7_0702700
- PF3D7_0617600: PIR protein stevor
- PF3D7_0324500: rifin
- PF3D7_1367800: secreted ookinete protein, putative
- PF3D7_1478300
- PF3D7_1475400: cysteine repeat modular protein 4
- PF3D7_0402800
- PF3D7_0832400: PIR protein stevor
- PF3D7_0315200
- PF3D7_0832600: stevor PIR protein
- PF3D7_1100700
- PF3D7_0905300: dynein heavy chain, putative
- PF3D7_0104700: apicomplexan amino acid transporter apiat9, putative
- PF3D7_0700800: Pfmc-2TM Maurer's cleft two transmembrane protein
- PF3D7_0304000
- PF3D7_0403000
- PF3D7_1370100
